Reaction: Phenylacetyl-alpha-hydroxyglycine <-> Glyoxylate + Phenylacetamide (SABIO-RK)

Burkholderia cepacia: ureidoglycolate lyase (EC 4.3.2.3), Bcep18194_B0137 (Q39BA7). Source: Catalysis, stereochemistry, and inhibition of ureidoglycolate lyase (PMID 14506266).
  Phenylacetyl-alpha-hydroxyglycine => Phenylacetamide + Glyoxylate; rate law Michaelis-Menten; pH 7, 30 °C; Km(Phenylacetyl-alpha-hydroxyglycine) 2.4e-05 ± 2e-06 M, Vmax 0.0025 ± 5e-05 mol s^-1 g^-1, Vmax/Km(Phenylacetyl-alpha-hydroxyglycine) 0.0001 l g^-1 s^-1